Ortholog: phycocyanin beta chain
KEGG ortholog K02285
Symbol: cpcB

Pathways
  Photosynthesis - antenna proteins (map00196)
  Metabolic pathways (map01100)

Functional classification
  KEGG Orthology (KO) > Brite Hierarchies > Protein families: metabolism > Photosynthesis proteins
  Photosynthesis proteins > Antenna proteins > Phycobilisome - Cyanobacteria, Red alga [OT] > Phycocyanin (PC)

Genes in model organisms
  Synechocystis sp. PCC 6803: cpcB
